Organism: Escherichia coli K-12 MG1655
Source: ECMDB

Proteins
6-phospho-beta-glucosidase (chbF, b1734, P17411); Chitooligosaccharide deacetylase ChbG (chbG, b1733, P37794); PTS system mannitol-specific EIICBA component (mtlA, b3599, P00550); Phosphocarrier protein HPr (ptsH, b2415, P0AA04)

Metabolites
Acetic acid; Diacetylchitobiose-6-phosphate; N-Acetyl-D-Glucosamine 6-Phosphate; Water

Pathway: Chitobiose Degradation (PW002042)